Ebolavirus membrane-associated protein VP24
KEGG ortholog K27065
Symbol: VP24

## Pathways
- Virion - Ebolavirus, Lyssavirus and Morbillivirus (map03265)

## Functional classification
- KEGG Orthology (KO) > Brite Hierarchies > Viral protein families > Viral proteins
- Viral proteins > -ssRNA viruses > Ebolavirus

## References
- Han Z et al. Biochemical and functional characterization of the Ebola virus VP24 protein: implications for a role in virus assembly and budding. J Virol 77:1793-800 (2003) doi:10.1128/jvi.77.3.1793-1800.2003
